Caption: Schematic model showing the mechanism by which LKB1 attenuates the efficacy of nab-PTX.Activation of the LKB1-AMPK signaling pathway increases cellular GSH level by promoting the expression of SLC7A11, which impairs the therapeutic potential of nab-PTX for the reduction of ROS in LKB1-WT NSCLC cells. The combination treatment of AMPK inhibitor, BAY-3827, efficiently sensitized NSCLC cells to nab-PTX treatment both in vitro and in vivo
Paper: Suppression of the LKB1-AMPK-SLC7A11-GSH signaling pathway sensitizes NSCLC to albumin-bound paclitaxel via oxidative stress. Dade Rong, et al. Redox Biol. 2025 Apr;81(NA). PMC11915006, F8
Pathway figure: Schematic model showing the mechanism by which LKB1 attenuates the efficacy of nab-PTX
